L-arginine biosynthesis in Campylobacter jejuni subsp. jejuni serotype O:6 (strain 81116 / NCTC 11828)

Class: Amino-acid biosynthesis

Sub-pathway: L-arginine from L-ornithine and carbamoyl phosphate
Step 2 of 3: Argininosuccinate synthase, gene argG (C8J_0621), UniProt A8FL83, EC 6.3.4.5
  L-citrulline + L-aspartate + ATP = 2-(N(omega)-L-arginino)succinate + AMP + diphosphate + H(+) [RHEA:10932]
  Location: Cytoplasm
  Evidence for the pathway: by sequence model
Step 3 of 3: Argininosuccinate lyase, gene argH (C8J_0868), UniProt A8FLY0, EC 4.3.2.1
  2-(N(omega)-L-arginino)succinate = fumarate + L-arginine [RHEA:24020]
  Location: Cytoplasm
  Evidence for the pathway: by sequence model

Sub-pathway: N(2)-acetyl-L-ornithine from L-glutamate
Step 2 of 4: Acetylglutamate kinase, gene argB (C8J_0204), UniProt A8FK16, EC 2.7.2.8
  N-acetyl-L-glutamate + ATP = N-acetyl-L-glutamyl 5-phosphate + ADP [RHEA:14629]
  Location: Cytoplasm
  Function: Catalyzes the ATP-dependent phosphorylation of N-acetyl-L-glutamate.
  Evidence for the pathway: by sequence model
Step 3 of 4: N-acetyl-gamma-glutamyl-phosphate reductase, gene argC (C8J_0202), UniProt A8FK14, EC 1.2.1.38
  N-acetyl-L-glutamate 5-semialdehyde + phosphate + NADP(+) = N-acetyl-L-glutamyl 5-phosphate + NADPH + H(+) [RHEA:21588]
  Location: Cytoplasm
  Evidence for the pathway: by sequence model
